Proadifen
Mus musculus, Comparative Toxicogenomics Database, MeSH D011335

Interactions in context:
- Proadifen inhibits the reaction [TNF protein results in increased expression of ICAM1 protein] (PMID 12388057)
- Proadifen inhibits the reaction [TNF protein results in increased expression of MADCAM1 protein] (PMID 12388057)
- Proadifen inhibits the reaction [TNF protein results in increased expression of SELE protein] (PMID 12388057)
- Proadifen inhibits the reaction [TNF protein results in increased expression of VCAM1 protein] (PMID 12388057)

Effects on cell and tissue processes:
- Proadifen inhibits the reaction [1-Methyl-4-phenyl-1,2,3,6-tetrahydropyridine results in increased positive regulation of cell death], in Brain, Neurons (PMID 1933335)
- Proadifen inhibits the reaction [Arachidonic Acid results in increased vasoconstriction], in Aorta (PMID 27492226)
- Proadifen inhibits the reaction [Tetrachlorodibenzodioxin promotes the reaction [Arachidonic Acid results in increased vasoconstriction]], in Aorta (PMID 27492226)
